Reaction: (2R)-3-phospho-glyceroyl phosphate (MNXM1364464) + SL-ADP (MNXM165158) = SL-ATP (MNXM165159) + (2R)-3-phosphoglycerate (MNXM727604)
Not balanced or not checked.
Compounds:
- (2R)-3-phospho-glyceroyl phosphate (MNXM1364464; chebi:57604), C3H4O10P2, charge -4, SMILES O=C(OP(=O)([O-])[O-])[C@H](O)COP(=O)([O-])[O-]
- SL-ADP (MNXM165158; sabiorkM:22816)
- SL-ATP (MNXM165159; sabiorkM:22817)
- (2R)-3-phosphoglycerate (MNXM727604; chebi:58272), C3H4O7P, charge -3, SMILES O=C([O-])[C@H](O)COP(=O)([O-])[O-]

The same reaction in each source database:
- SABIO-RK: 3-Phospho-D-glycerate + SL-ATP = 3-Phospho-D-glyceroyl phosphate + SL-ADP

Names: phosphoglycerate kinase
EC numbers: 2.7.2.3 (phosphoglycerate kinase)
Source identifiers: SABIO-RK 8176
MetaNetX MNXR133741
